Reaction: N-Formylmethionyl-tRNA(fMet) + Puromycin <-> N-Formylmethionyl-puromycin + tRNA (SABIO-RK)

Escherichia coli: peptidyltransferase (EC 2.3.2.12).
  Puromycin + N-Formylmethionyl-tRNA(fMet) => N-Formylmethionyl-puromycin + tRNA; rate law Competitive inhibition for both substrates; pH 7.4, 23 °C; concentration(Chloramphenicol) 0 to 4e-05 M, concentration(Puromycin) 5e-05 M, Ki(Chloramphenicol) 2.5e-07 ± 3e-08 M, Km(Puromycin) 1.69e-05 M, Km(N-Formylmethionyl-tRNA(fMet)) 5.4e-08 ± 5e-09 M, concentration(unknown compound) 1.2e-08 M, concentration(N-Formylmethionyl-tRNA(fMet)) 2e-07 M
Escherichia coli: peptidyltransferase (EC 2.3.2.12). Source: Catalytic properties of mutant 23 S ribosomes resistant to oxazolidinones (PMID 12645571).
  Puromycin + N-Formylmethionyl-tRNA(fMet) => tRNA + N-Formylmethionyl-puromycin; rate law Sequential ordered Bi Bi; pH 7.4, 23 °C; concentration(N-Formylmethionyl-tRNA(fMet)) 4e-08 to 8e-07 M, Km(N-Formylmethionyl-tRNA(fMet)) 5.4e-08 ± 5e-09 M, concentration(Puromycin) 5e-06 to 0.0004 M, Km(Puromycin) 1.69e-05 M, concentration(unknown compound) 5e-09 M
  N-Formylmethionyl-tRNA(fMet) + Puromycin => tRNA + N-Formylmethionyl-puromycin
  N-Formylmethionyl-tRNA(fMet) + Puromycin => N-Formylmethionyl-puromycin + tRNA
  Puromycin + N-Formylmethionyl-tRNA(fMet) => tRNA + N-Formylmethionyl-puromycin; inhibited by XA043; rate law Competitive inhibition for both substrates; pH 7.4, 23 °C; concentration(unknown compound) 1.2e-08 M, concentration(N-Formylmethionyl-tRNA(fMet)) 2e-07 M, concentration(Puromycin) 5e-05 M, Ki(XA043) 3.25e-06 ± 1.9e-07 M, Km(Puromycin) 1.69e-05 M, Km(N-Formylmethionyl-tRNA(fMet)) 5.4e-08 ± 5e-09 M, concentration(XA043) 0 to 0.0004 M
  Puromycin + N-Formylmethionyl-tRNA(fMet) => N-Formylmethionyl-puromycin + tRNA; inhibited by Linezolid; rate law Competitive inhibition for both substrates; pH 7.4, 23 °C; concentration(Linezolid) 0 to 0.0004 M, Ki(Linezolid) 5.04e-06 ± 1.17e-06 M, concentration(N-Formylmethionyl-tRNA(fMet)) 2e-07 M, concentration(unknown compound) 1.2e-08 M, Km(Puromycin) 1.69e-05 M, concentration(Puromycin) 5e-05 M, Km(N-Formylmethionyl-tRNA(fMet)) 5.4e-08 ± 5e-09 M
  Puromycin + N-Formylmethionyl-tRNA(fMet) => N-Formylmethionyl-puromycin + tRNA; inhibited by Linezolid
  Puromycin + N-Formylmethionyl-tRNA(fMet) => N-Formylmethionyl-puromycin + tRNA; inhibited by XA043
  N-Formylmethionyl-tRNA(fMet) + Puromycin => N-Formylmethionyl-puromycin + tRNA; inhibited by XA043
  N-Formylmethionyl-tRNA(fMet) + Puromycin => N-Formylmethionyl-puromycin + tRNA; inhibited by Sparsomycin; rate law Competitive inhibition of A-site; pH 7.4, 23 °C; concentration(N-Formylmethionyl-tRNA(fMet)) 2e-07 M, Km(Puromycin) 1.69e-05 M, Ki(Sparsomycin) 4.4e-07 ± 5e-08 M, Km(N-Formylmethionyl-tRNA(fMet)) 5.4e-08 ± 5e-09 M, concentration(Puromycin) 5e-05 M, concentration(Sparsomycin) 0 to 2e-05 M, concentration(unknown compound) 1.2e-08 M
  N-Formylmethionyl-tRNA(fMet) + Puromycin => N-Formylmethionyl-puromycin + tRNA; inhibited by Sparsomycin
  Puromycin + N-Formylmethionyl-tRNA(fMet) => N-Formylmethionyl-puromycin + tRNA; inhibited by Sparsomycin
  N-Formylmethionyl-tRNA(fMet) + Puromycin => tRNA + N-Formylmethionyl-puromycin; inhibited by Chloramphenicol